EC 2.5.1.58: protein farnesyltransferase (BRENDA) (part 2 of 11)
Reaction: farnesyl diphosphate + protein-cysteine = S-farnesyl protein + diphosphate

Saderholm, M.J.; Hightower, K.E.; Fierke, C.A. Role of metals in the reaction catalyzed by protein farnesyltransferase (2000), Biochemistry, 39, 12398-12405.
Organisms: Rattus norvegicus
Reaction and mechanism: farnesyl diphosphate + protein-cysteine = S-farnesyl protein + diphosphate (kinetic mechanism)
Natural substrates and products: farnesyl diphosphate + protein-cysteine -> S-farnesyl protein + diphosphate (process necessary for the subcellular localisation of substrate to the plasma membrane)
Substrates and products: farnesyl diphosphate + protein-cysteine -> diphosphate + S-farnesyl protein (prenylation, farnesylation, substrates are Ras, nuclear lamins, transducin gamma subunit, protein substrate motif: Cys-aliphatic-aliphatic-X, X: M, S, Q, A, F); farnesyl monophosphate + Gly-Cys-Val-Leu-Ser -> phosphate + Gly-S-farnesyl-Cys-Val-Leu-Ser
Metals and ions: Mg2+ (the magnesium affinity of enzyme increases with pH with a pka of 7.4, presumably reflecting the deprotonation of the farnesyl diphosphate to enhance magnesium coordination); Mg2+ (appears to coordinate the diphosphate moiety of farnesyl diphosphate); a metal-assisted nucleophile is involved in the catalytic mechanism of enzyme; Zn2+ (required); Zn2+ (zinc metalloenzyme)
pH range: pH-dependence of the chemical step of product formation: the reaction is characterized by two ionizations, drastic differences in the pH dependence of farnesyl diphophate and farnesyl monophosphate, the magnesium affinity of enzyme increases with pH with a pka of 7.4
Application: medicine

Pickett, J.S.; Bowers, K.E.; Hartman, H.L.; Fu, H.W.; Embry, A.C.; Casey, P.J.; Fierke, C.A. Kinetic studies of protein farnesyltransferase mutants establish active substrate conformation (2003), Biochemistry, 42, 9741-9748.
Organisms: Rattus norvegicus
Substrates and products: farnesyl diphosphate + protein-cysteine -> diphosphate + S-farnesyl protein (prenylation, farnesylation, substrates are Ras, nuclear lamins, transducin gamma subunit, protein substrate motif: Cys-aliphatic-aliphatic-X, X: M, S, Q, A, F); farnesyl monophosphate + Gly-Cys-Val-Leu-Ser -> phosphate + Gly-S-farnesyl-Cys-Val-Leu-Ser
Metals and ions: Zn2+ (zinc metalloenzyme)
Variants: H248A (beta-subunit, mutation has no effect on substrate binding affinity, the farnesylation rate constant is 10fold decreased in comparison of wild-type, the rate constant by chemical step using farnesyl monophosphate 5fold decreased); K164A (alpha-subunit, mutation has no effect on substrate binding affinity, the farnesylation rate constant is 30fold decreased in comparison of wild-type enzyme, the rate constant by chemical step using farnesyl monophosphate unaffected); mutations have a little effect on the pH and magnesium dependence: side chains K164alpha, H248beta and Y300beta not function either as general acid-base catalyst or as magnesium ligands; Y300F (beta-subunit, mutation has no effect on substrate binding affinity, the farnesylation rate constant is 500fold decreased in comparison of wild-type enzyme, the rate constant by chemical step using farnesyl monophosphate 300fold decreased. Transition state for farnesylation is stabilized by interactions between the alpha-phosphate of the isoprenoid substrate and the side chains of Y300beta)
Cloning: wild-type enzyme and mutant enzymes expressed in Escherichia coli
Application: medicine

Gomez, R.; Goodman, L.E.; Tripathy, S.K.; O'Rourke, E.; Manne, V.; Tamanoi, F. Purified yeast protein farnesyltransferase is structurally and functionally similar to its mammalian counterpart (1993), Biochem. J., 289, 25-31.
Organisms: Saccharomyces cerevisiae
Substrates and products: farnesyl diphosphate + GST-CIIL -> diphosphate + S-farnesyl-GST-Cys-Ile-Ile-Ser; farnesyl diphosphate + GST-CIIS -> ? (GST-CIIS is glutathione S-transferase fused to the C-terminal 12 amino acids of yeast RAS2 protein); farnesyl diphosphate + protein-cysteine -> diphosphate + S-farnesyl protein (prenylation, farnesylation, substrates are Ras, nuclear lamins, transducin gamma subunit, protein substrate motif: Cys-aliphatic-aliphatic-X, X: M, S, Q, A, F); farnesyl diphosphate + [GST]-Cys-Ile-Ile-Ser -> diphosphate + S-farnesyl-[GST]-Cys-Ile-Ile-Ser
Metals and ions: Mg2+ (required)
Inhibitors (-): enzyme inhibited by peptides containing the C-terminal CAAX sequence
KM: 0.0051 mM for GST-CIIS; 0.0081 mM for farnesyl diphosphate
Subunits: heterodimer (1 * 43000 + 1 * 34000)
Molecular weight: 34000 Da (1 * 43000 + 1 * 34000); 43000 Da (1 * 43000 + 1 * 34000); 90000 Da
pH optimum: 7.8
Temperature optimum: 50 °C
Application: medicine

Andres, D.A.; Goldstein, J.L.; Ho, Y.K.; Brown, M.S. Mutational analysis of a-subunit of protein farnesyltransferase. Evidence for a catalytic role (1993), J. Biol. Chem., 268, 1383-1390.
Organisms: Rattus norvegicus
Substrates and products: farnesyl diphosphate + protein-cysteine -> diphosphate + S-farnesyl protein (posttranslational lipid modification in which a 15-carbon farnesyl isoprenoid is linked via a thioether bond to specific cysteine residues of proteins, the reactive cysteine is located in the C-terminal Ca1a2X motif in which C is the modified cysteine, a1 and a2 are often an aliphatic residue, and X is Ser, Met, Ala or Gln); farnesyl diphosphate + protein-cysteine -> diphosphate + S-farnesyl protein (prenylation, farnesylation, substrates are Ras, nuclear lamins, transducin gamma subunit, protein substrate motif: Cys-aliphatic-aliphatic-X, X: M, S, Q, A, F)
Metals and ions: Zn2+ (required)
Source tissue: brain
Variants: K164N (mutation abolishes enzyme activity); deletion of 51 amino acids at the NH2 terminus of alpha subunit: activity the same as wild-type enzyme, deletion of 106 amino acids at the NH2 terminus: complete loss of activity, suggesting that residues between 51 and 106 are important for activity, deletion of 5 amino acids at the COOH terminus reduces alpha-subunit activity to about 50% of activity of wild-type enzyme, removal of 20 amino acids at the COOH terminus: complete loss of activity; N199D (mutation reduces enzyme activity); R172E (mutation reduces enzyme activity); W203H (mutation reduces enzyme activity); Y166F (mutation reduces enzyme activity)
Subunits: heterodimer (alpha,beta, 1 * 49000 + 1 * 46000, SDS-PAGE); the alpha-subunit plays a direct role in the catalytic reaction in addition to its role in the stabilization of the beta-subunit
Molecular weight: 46000 Da (alpha,beta, 1 * 49000 + 1 * 46000, SDS-PAGE); 49000 Da (alpha,beta, 1 * 49000 + 1 * 46000, SDS-PAGE)
Stability: all activity is lost, when the subunits are dissociated chemically
Application: medicine

Ryu, K.Y.; Baik, Y.J.; Yang, C.H. Purification and characterization of farnesyl protein transferase from bovine testis (1995), J. Biochem. Mol. Biol., 28, 197-203.
Organisms: Bos taurus
Substrates and products: farnesyl diphosphate + protein-cysteine -> diphosphate + S-farnesyl protein (posttranslational lipid modification in which a 15-carbon farnesyl isoprenoid is linked via a thioether bond to specific cysteine residues of proteins, the reactive cysteine is located in the C-terminal Ca1a2X motif in which C is the modified cysteine, a1 and a2 are often an aliphatic residue, and X is Ser, Met, Ala or Gln); farnesyl diphosphate + protein-cysteine -> diphosphate + S-farnesyl protein (substrate: Ras-CVIM and GST-PEP); farnesyl diphosphate + Ras-Cys-Val-Ile-Met -> diphosphate + Ras-S-farnesyl-Cys-Val-Ile-Met
Metals and ions: Mg2+ (required); Zn2+ (required); Zn2+ (zinc metalloenzyme)
Activators (+): n-octyl beta-D-glycopyranoside stimulates enzyme activity even at concentrations of 0.5%
Inhibitors (-): EDTA; Lys-Lys-Cys-Val-Ile-Met (50% inhibition at 0.0025 mM); sodium deoxycholate
Specific activity: 0.0207 µmol/min/mg
Source tissue: testis
Subunits: heterodimer
Molecular weight: 100000 Da (gel filtration)
pH optimum: 7.2
Temperature optimum: 50 °C
Organic solvents: n-octyl beta-D-glycopyranoside stimulates even at concentrations of 0.5%; EDTA-treatment decreases activity; Triton X-100 (and Zwittergent 3-14, no effect on the activity of the enzyme)

Qian, D.; Zhou, D.; Ju, R.; Cramer, C.L.; Yang, Z. Protein farnesyltransferase in plants: molecular characterization and involvement in cell cycle control (1996), Plant Cell, 8, 2381-2394.
Organisms: Nicotiana tabacum, Pisum sativum
Protein: BY-2 cells [Nicotiana tabacum]
Natural substrates and products: farnesyl diphosphate + protein-cysteine -> S-farnesyl protein + diphosphate (potential role for plant enzyme in cell cycle regulation) [Pisum sativum, Nicotiana tabacum]
Substrates and products: farnesyl diphosphate + protein-cysteine -> diphosphate + S-farnesyl protein [Nicotiana tabacum]; farnesyl diphosphate + protein-cysteine -> diphosphate + S-farnesyl protein (posttranslational lipid modification in which a 15-carbon farnesyl isoprenoid is linked via a thioether bond to specific cysteine residues of proteins, the reactive cysteine is located in the C-terminal Ca1a2X motif in which C is the modified cysteine, a1 and a2 are often an aliphatic residue, and X is Ser, Met, Ala or Gln) [Pisum sativum]; farnesyl diphosphate + protein-cysteine -> diphosphate + S-farnesyl protein (prenylation, farnesylation, substrates are Ras, nuclear lamins, transducin gamma subunit, protein substrate motif: Cys-aliphatic-aliphatic-X, X: M, S, Q, A, F) [Pisum sativum]
Inhibitors (-): manumycin (inhibition at concentration as low as 0.0025 mM, inhibitor most likely to affect only the processes that involve protein isoprenylation) [Nicotiana tabacum]
Subunits: alpha-subunit of enzyme plays a role in binding isoprenyl substrates [Pisum sativum]

Schmitt, D.; Callan, K.; Gruissem.W. Molecular and biochemical characterization of tomato farnesyl-protein transferase (1996), Plant Physiol., 112, 767-777.
Organisms: Solanum lycopersicum
Protein: 4-week-old hydroponically grown tomato plants, VFNT cherry
Natural substrates and products: farnesyl diphosphate + protein-cysteine -> S-farnesyl protein + diphosphate (a possible role for the enzyme during fruit development)
Substrates and products: farnesyl diphosphate + protein-cysteine -> diphosphate + S-farnesyl protein (the specific CAQQ motif of the ANJ1 protein has a low affinity for enzyme in vitro, enzyme specifically farnesylated the RasB-CVIM peptide substrate); farnesyl diphosphate + Ras-Cys-Val-Ile-Met -> diphosphate + Ras-S-farnesyl-Cys-Val-Ile-Met (best substrate)
Metals and ions: Mg2+ (required); Zn2+ (required)
Inhibitors (-): EDTA
Specific activity: 0.08 µmol/min/mg
Source tissue: fruit (decreased activity approximately 10fold between young and mature green fruits, increased activity during fruit development in red ripe fruit); leaf (low activity); no significant difference in enzyme activity between dark-grown and light-grown seedlings; root; stem (high activity in tissues from young plants)
Subunits: heterodimer
Molecular weight: 100000 Da (gel filtration)
pH optimum: 6.5-7
Temperature optimum: 30 °C
Organic solvents: EDTA-treatment decreases activity
Cloning: expression in Escherichia coli
Purification: recombinant enzyme

Dunten, P.; Kammlott, U.; Crowther, R.; Weber, D.; Palermo, R.; Birktoft, J. Protein farnesyltransferase: Structure and implications for substrate binding (1998), Biochemistry, 37, 7907-7912.
Organisms: Rattus norvegicus
Reaction and mechanism: farnesyl diphosphate + protein-cysteine = S-farnesyl protein + diphosphate (both subunits would appear to have a role in binding and orienting the leaving group of farnesyl diphosphate approximately for catalysis)
Natural substrates and products: farnesyl diphosphate + protein-cysteine -> S-farnesyl protein + diphosphate (process necessary for the subcellular localisation of substrate to the plasma membrane); farnesyl diphosphate + protein-cysteine -> S-farnesyl protein + diphosphate (A series of steps modifies the C-terminus of Ras. Enzyme catalyses the first of these steps by transferring the farnesyl group from farnesyl diphosphates to the cysteine side chain in the CAAX sequence motif at the C-terminus of Ras)
Substrates and products: farnesyl diphosphate + protein-cysteine -> diphosphate + S-farnesyl protein
Metals and ions: Zn2+ (zinc ion is coordinated by three residues in the beta subunit: Asp-297, Cys-299, and H-362 and a water molecule)
Crystal structure: farnesyl diphosphate and peptide substrate can be accommodated in the hydrophobic active-site barrel, with the sole charged residue inside the barrel, Arg202 of the beta-subunit, forming a salt bridge with the negatively charged carboxy terminus of peptide substrate
Cloning: coexpression of alpha and beta subunits of enzyme with a recombinant baculovirus
Application: medicine (prime target for development of anticancer therapeutics)

Roskoski, R.Jr.; Ritchie, P. Role of the carboxyterminal residue in peptide binding to protein farnesyltransferase and protein geranylgeranyltransferase (1998), Arch. Biochem. Biophys., 356, 167-176.
Organisms: Rattus norvegicus
Natural substrates and products: farnesyl diphosphate + protein-cysteine -> S-farnesyl protein + diphosphate
Substrates and products: farnesyl diphosphate + protein-cysteine -> diphosphate + S-farnesyl protein (substrate are: Ras superfamiliy and Ras-related proteins for example Rap, Rab, Rac and Ral, large G proteins, nuclear lamins, rhodopsin kinase and the retinal cGMP phosphodiesterase); farnesyl diphosphate + protein-cysteine -> diphosphate + S-farnesyl protein (enzyme prefers linear residues in the X position of the CaaX box over branched residues, enzyme prefers Gln, Met and Ser at the X position); farnesyl diphosphate + Ras-Cys-Val-Ile-Met -> diphosphate + Ras-S-farnesyl-Cys-Val-Ile-Met (best substrate)
Inhibitors (-): Cys-Val-Phe-aminohexanoate; Cys-Val-Phe-Cys; Cys-Val-Phe-Met; Cys-Val-Phe-Phe; L-penicillamine-Ile-Ile-Met; L-penicillamine-Val-Ile-Ala; L-penicillamine-Val-Ile-aminohexanoate; L-penicillamine-Val-Ile-Cys; L-penicillamine-Val-Ile-Gln; L-penicillamine-Val-Ile-homoserine; L-penicillamine-Val-Ile-Met; L-penicillamine-Val-Ile-Phe; L-penicillamine-Val-Val-Met; tetrapeptides with sequence L-penicillamine-Val-Ile-X and Cys-Val-Phe-X
Ki: comparison of KI-values of tetrapeptide inhibitors L-penicillamine-Val-Ile-X and Cys-Val-Phe-X for farnesyltransferase and geranylgeranyltransferase; 0.00008 mM for Cys-Val-Phe-Met; 0.0003 mM for L-penicillamine-Val-Ile-Gln; 0.00052 mM for L-penicillamine-Ile-Ile-Met; 0.0008 mM for L-penicillamine-Val-Ile-Cys; 0.00082 mM for L-penicillamine-Val-Val-Met; 0.0011 mM for L-penicillamine-Val-Ile-Met; 0.0017 mM for L-penicillamine-Val-Ile-homoserine; 0.0028 mM for Cys-Val-Phe-Phe; 0.0029 mM for Cys-Val-Phe-Cys; 0.0034 mM for L-penicillamine-Val-Ile-aminohexanoate; 0.0045 mM for L-penicillamine-Val-Ile-Phe; 0.0053 mM for L-penicillamine-Val-Ile-Ala; 0.0059 mM for Cys-Val-Phe-aminohexanoate
KM: comparison of KM-value of substrates with the structure Lys-Lys-Ser-Ser-Cys-Val-Ile-X for for farnesyltransferase and geranylgeranyltransferase
kcat: comparison of kcat-value of substrates with the structure Lys-Lys-Ser-Ser-Cys-Val-Ile-X for for farnesyltransferase and geranylgeranyltransferase

Wu, Z.; Demma, M.; Strickland, C.L.; Syto, R.; Le, H.V.; Windsor, W.T.; Weber, P.C. High-level expression, purification, kinetic characterization and crystallization of protein farnesyltransferase b-subunit C-terminal mutants (1999), Protein Eng., 12, 341-348.
Organisms: Homo sapiens, Rattus norvegicus
Reaction and mechanism: farnesyl diphosphate + protein-cysteine = S-farnesyl protein + diphosphate (kinetic mechanism) [Rattus norvegicus]; farnesyl diphosphate + protein-cysteine = S-farnesyl protein + diphosphate (enzyme constitutes the protein prenyltransferase family of enzymes) [Rattus norvegicus]
Natural substrates and products: farnesyl diphosphate + protein-cysteine -> S-farnesyl protein + diphosphate [Homo sapiens, Rattus norvegicus]
Substrates and products: farnesyl diphosphate + protein-cysteine -> diphosphate + S-farnesyl protein [Homo sapiens]; farnesyl diphosphate + protein-cysteine -> diphosphate + S-farnesyl protein (posttranslational lipid modification in which a 15-carbon farnesyl isoprenoid is linked via a thioether bond to specific cysteine residues of proteins, the reactive cysteine is located in the C-terminal Ca1a2X motif in which C is the modified cysteine, a1 and a2 are often an aliphatic residue, and X is Ser, Met, Ala or Gln) [Rattus norvegicus]; farnesyl diphosphate + protein-cysteine -> diphosphate + S-farnesyl protein (substrate are: Ras superfamiliy and Ras-related proteins for example Rap, Rab, Rac and Ral, large G proteins, nuclear lamins, rhodopsin kinase and the retinal cGMP phosphodiesterase) [Rattus norvegicus]
Inhibitors (-): KKSKTKCVIM [Rattus norvegicus]; KKTKSKCVIM [Rattus norvegicus]; enzyme inhibited by peptides containing the C-terminal CAAX sequence [Rattus norvegicus]; NH2-KTKCVFM [Rattus norvegicus]
Ki: 0.00012 mM for NH2-KTKCVFM [Rattus norvegicus]; 0.0013 mM for KKSKTKCVIM [Rattus norvegicus]
KM: comparison of Km of mutant enzymes [Homo sapiens, Rattus norvegicus]
kcat: comparison of kcat of mutant enzymes [Homo sapiens, Rattus norvegicus]
Variants: three beta-subunit C-terminal truncation mutants, deletion of 5, 10 and 14 residues, the overall catalytic efficiency of enzyme decreases gradually with increasing C-terminal deletion [Rattus norvegicus]
Subunits: heterodimer (alpha,beta, 1 * 50000 + 1 * 44000, SDS-PAGE, 1 * 46200 + 1 * 487000, mass spectroscopy) [Rattus norvegicus]
Molecular weight: 44000 Da (alpha,beta, 1 * 50000 + 1 * 44000, SDS-PAGE, 1 * 46200 + 1 * 487000, mass spectroscopy) [Rattus norvegicus]; 46200 Da (alpha,beta, 1 * 50000 + 1 * 44000, SDS-PAGE, 1 * 46200 + 1 * 487000, mass spectroscopy) [Rattus norvegicus]; 50000 Da (alpha,beta, 1 * 50000 + 1 * 44000, SDS-PAGE, 1 * 46200 + 1 * 487000, mass spectroscopy) [Rattus norvegicus]; 487000 Da (alpha,beta, 1 * 50000 + 1 * 44000, SDS-PAGE, 1 * 46200 + 1 * 487000, mass spectroscopy) [Rattus norvegicus]
Crystal structure: a new crystalline form of enzyme for the mutant truncated 10 residues at the C-terminus [Rattus norvegicus]
Cloning: enzyme produced using an Sf9 cell overexpression [Homo sapiens]; translationally coupled two-cistron expression system for enzyme in Escherichia coli [Rattus norvegicus]
Purification: recombinant enzyme [Rattus norvegicus]
Application: medicine (evidence that inhibitors of enzyme could be effective therapeutic agents in treatment of many human cancers) [Homo sapiens, Rattus norvegicus]

Chakrabarti, D.; Da Silva, T.; Barger, J.; Paquette, S.; Patel, H.; Patterson, S.; Allen, C.M. Protein Farnesyltransferase and protein prenylation in Plasmodium falciparum (2002), J. Biol. Chem., 277, 42066-42073.
Organisms: Plasmodium falciparum
Protein: protozoa malaria parasite, infected erythrocytes
Natural substrates and products: farnesyl diphosphate + protein-cysteine -> S-farnesyl protein + diphosphate (potential role for cell cycle)
Substrates and products: farnesyl diphosphate + protein-cysteine -> diphosphate + S-farnesyl protein
Inhibitors (-): FTI-277; GGTI-298
Source tissue: appearance during specific stages of Plasmodium falciparum differentiation
Application: medicine (enzyme a target in developing drug therapy for malaria)

Park, H.W.; Boduluri, S.R.; Moomaw, J.F.; Casey, P.J.; Beese, L.S. Crystal structure of protein farnesyltransferase at 2.25 angstrom resolution (1997), Science, 275, 1800-1804.
Organisms: Rattus norvegicus
Natural substrates and products: farnesyl diphosphate + protein-cysteine -> S-farnesyl protein + diphosphate
Substrates and products: farnesyl diphosphate + protein-cysteine -> diphosphate + S-farnesyl protein (posttranslational lipid modification in which a 15-carbon farnesyl isoprenoid is linked via a thioether bond to specific cysteine residues of proteins, the reactive cysteine is located in the C-terminal Ca1a2X motif in which C is the modified cysteine, a1 and a2 are often an aliphatic residue, and X is Ser, Met, Ala or Gln); farnesyl diphosphate + protein-cysteine -> diphosphate + S-farnesyl protein (preferred CaaX-substrate: CAIM)
Metals and ions: Zn2+ (zinc ion is coordinated by three residues in the beta subunit: Asp-297, Cys-299, and H-362 and a water molecule)
Subunits: heterodimer
Crystal structure: at 2.25 Angstrom, zinc occurs at a junction between a hydrophilic surface groove near the subunit interface: peptide binding site, and a deep lipophilic cleft in the beta subunit lined with aromatic residues: farnesyl diphosphate binding site
Cloning: enzyme produced using an Sf9 cell overexpression
Application: medicine

Pais, J.E.; Bowers, K.E.; Stoddard, A.K.; Fierke, C.A. A continuous fluorescent assay for protein prenyltransferases measuring diphosphate release (2005), Anal. Biochem., 345, 302-311.
Organisms: Escherichia coli
Substrates and products: farnesyl diphosphate + GCVLS -> Gly-S-farnesyl-Cys-Val-Leu-Ser + diphosphate; farnesyl diphosphate + Thr-Lys-Cys-Val-Ile-Leu -> Thr-Lys-S-farnesyl-Cys-Val-Ile-Leu + diphosphate; farnesyl diphosphate + Thr-Lys-Cys-Val-Ile-Met -> Thr-Lys-S-farnesyl-Cys-Val-Ile-Met + diphosphate; farnesyl diphosphate + Thr-Lys-Cys-Val-Ile-Phe -> Thr-Lys-S-farnesyl-Cys-Val-Ile-Phe + diphosphate; farnesyl diphosphate + Thr-Lys-Cys-Val-Ile-Ser -> Thr-Lys-S-farnesyl-Cys-Val-Ile-Ser + diphosphate; farnesyl diphosphate + Thr-Lys-Cys-Val-Leu-Ala -> Thr-Lys-S-farnesyl-Cys-Val-Leu-Ala + diphosphate; farnesyl diphosphate + Thr-Lys-Val-Ile-Phe -> ?
kcat: 0.0025 s-1 for Thr-Lys-Val-Ile-Phe (25°C, pH 7.8); 0.08 s-1 for Thr-Lys-Cys-Val-Leu-Ala (25°C, pH 7.8); 0.1 s-1 for Thr-Lys-Cys-Val-Ile-Met (25°C, pH 7.8)
Specific activity: continuous fluorescent assay for protein prenyltransferases measuring diphosphate release
Names used: FTase

Turek-Etienne, T.C.; Strickland, C.L.; Distefano, M.D. Biochemical and structural studies with prenyl diphosphate analogues provide insights into isoprenoid recognition by protein farnesyl transferase (2003), Biochemistry, 42, 3716-3724.
Organisms: Saccharomyces cerevisiae
Substrates and products: farnesyl diphosphate + Ds-GCVIA -> diphosphate + ?
Inhibitors (-): (E,E)-8-O-(3-benzoylbenzyl)-3,7-dimethyl-2,6-octadiene 1-diphosphate; (E,E)-8-O-(4-benzoylbenzyl)-3,7-dimethyl-2,6-octadiene 1-diphosphate
Ki: 0.045 mM for (E,E)-8-O-(4-benzoylbenzyl)-3,7-dimethyl-2,6-octadiene 1-diphosphate; 0.049 mM for (E,E)-8-O-(3-benzoylbenzyl)-3,7-dimethyl-2,6-octadiene 1-diphosphate
Crystal structure: complex of enzyme with (E,E)-[alpha,beta(n)-32P]-8-O-(3-benzoylbenzyl)-3,7-dimethyl-2,6-octadiene 1-diphosphate and of the enzyme with geranylgeranyl diphosphate
Names used: yPFTase

Bowers, K.E.; Fierke, C.A. Positively charged side chains in protein farnesyltransferase enhance catalysis by stabilizing the formation of the diphosphate leaving group (2004), Biochemistry, 43, 5256-5265.
Organisms: Rattus norvegicus
Protein: recombinant enzyme
Substrates and products: farnesyl diphosphate + protein-cysteine -> S-farnesyl protein + diphosphate
Variants: K294A (slightly higher peptide affinity than wild-type enzyme, 7fold decrease in affinity for farnesyl diphosphate, mutation decreases the positive charge in the diphosphate binding pocket and also decrease the value of Km(Mg2+), compared to wild-type, decrease in rate constant for farnesylation in absence of Mg2+); K294Q (little alteration in peptide affinity, 2fold decrease in affinity for farnesyl diphosphate, mutation decreases the positive charge in the diphosphate binding pocket and also decrease the value of Km(Mg2+), compared to wild-type, decrease in rate constant for farnesylation in absence of Mg2+); R291A (2fold lower peptide affinity than wild-type enzyme, 3-4fold decrease in affinity for farnesyl diphosphate, mutation decreases the positive charge in the diphosphate binding pocket and also decrease the value of Km(Mg2+), compared to wild-type, decrease in rate constant for farnesylation in absence of Mg2+); R291G (little alteration in peptide affinity, 3-4fold decrease in affinity for farnesyl diphosphate, mutation decreases the positive charge in the diphosphate binding pocket and also decrease the value of Km(Mg2+), compared to wild-type,decrease in rate constant for farnesylation in absence of Mg2+); R291K (slightly higher peptide affinity than wild-type enzyme, mutation decreases the positive charge in the diphosphate binding pocket and also decrease the value of Km(Mg2+), compared to wild-type, decrease in rate constant for farnesylation in absence of Mg2+); R291Q (little alteration in peptide affinity, mutation decreases the positive charge in the diphosphate binding pocket and also decrease the value of Km(Mg2+), compared to wild-type, decrease in rate constant for farnesylation in absence of Mg2+)

Reid, T.S.; Long, S.B.; Beese, L.S. Crystallographic analysis reveals that anticancer clinical candidate L-778,123 inhibits protein farnesyltransferase and geranylgeranyltransferase-I by different binding modes (2004), Biochemistry, 43, 9000-9008.
Organisms: Homo sapiens
Inhibitors (-): L-778,123
Crystal structure: crystal structure of FTase complexed with FPP and L-778,123
Names used: FTase

Reigard, S.A.; Zahn, T.J.; Haworth, K.B.; Hicks, K.A.; Fierke, C.A.; Gibbs, R.A. Interplay of isoprenoid and peptide substrate specificity in protein farnesyltransferase (2005), Biochemistry, 44, 11214-11223.
Organisms: Rattus norvegicus
Natural substrates and products: farnesyl diphosphate + protein-cysteine -> S-farnesyl protein + diphosphate (catalyzes the post-translational modification of many important cellular proteins)
Substrates and products: 3-(3-methyl-2-butenyl)-7,11-dimethyldodeca-2(Z),6(E),10-triene 1-diphosphate + dansyl-Gly-Cys-Lys-Thr-Gln -> ? + diphosphate; 3-(3-methyl-2-butenyl)-7,11-dimethyldodeca-2(Z),6(E),10-triene 1-diphosphate + dansyl-Gly-Cys-Lys-Val-Leu -> ? + diphosphate; 3-(3-methyl-2-butenyl)-7,11-dimethyldodeca-2(Z),6(E),10-triene 1-diphosphate + dansyl-Gly-Cys-Val-Ile-Met -> ? + diphosphate; 3-(3-methyl-2-butenyl)-7,11-dimethyldodeca-2(Z),6(E),10-triene 1-diphosphate + dansyl-Gly-Cys-Val-Leu-Ser -> ? + diphosphate; farnesyl diphosphate + dansyl-Gly-Cys-Lys-Thr-Gln -> dansyl-Gly-S-farnesyl-Cys-Lys-Thr-Gln + diphosphate; farnesyl diphosphate + dansyl-Gly-Cys-Lys-Val-Leu -> dansyl-Gly-S-farnesyl-Cys-Lys-Val-Leu + diphosphate; farnesyl diphosphate + dansyl-Gly-Cys-Val-Ile-Met -> dansyl-Gly-S-farnesyl-Cys-Val-Ile-Met + diphosphate; farnesyl diphosphate + dansyl-Gly-Cys-Val-Leu-Ser -> dansyl-Gly-S-farnesyl-Cys-Val-Leu-Ser + diphosphate
Inhibitors (-): 3-(3-methyl-2-butenyl)-7,11-dimethyldodeca-2(Z),6(E),10-triene 1-diphosphate (farnesylation of dansyl-GCKVL, IC5=: 510 nM)
KM: 0.00014 mM for dansyl-Gly-Cys-Val-Ile-Met (cosubstrate: 3-(3-methyl-2-butenyl)-7,11-dimethyldodeca-2(Z),6(E),10-triene 1-diphosphate); 0.00016 mM for dansyl-Gly-Cys-Val-Ile-Met (cosubstrate: farnesyl diphosphate); 0.0005 mM for dansyl-Gly-Cys-Lys-Thr-Gln (cosubstrate: farnesyl diphosphate); 0.0007 mM for dansyl-Gly-Cys-Val-Leu-Ser (cosubstrate: 3-(3-methyl-2-butenyl)-7,11-dimethyldodeca-2(Z),6(E),10-triene 1-diphosphate); 0.0007 mM for dansyl-Gly-Cys-Val-Leu-Ser (cosubstrate: farnesyl diphosphate); 0.0007 mM for dansyl-Gly-Cys-Lys-Val-Leu (cosubstrate: farnesyl diphosphate); 0.0018 mM for dansyl-Gly-Cys-Lys-Thr-Gln (cosubstrate: 3-(3-methyl-2-butenyl)-7,11-dimethyldodeca-2(Z),6(E),10-triene 1-diphosphate); 0.0025 mM for dansyl-Gly-Cys-Lys-Val-Leu (cosubstrate: 3-(3-methyl-2-butenyl)-7,11-dimethyldodeca-2(Z),6(E),10-triene 1-diphosphate)
kcat: 0.009 s-1 for dansyl-Gly-Cys-Val-Ile-Met (cosubstrate: 3-(3-methyl-2-butenyl)-7,11-dimethyldodeca-2(Z),6(E),10-triene 1-diphosphate); 0.009 s-1 for 3-(3-methyl-2-butenyl)-7,11-dimethyldodeca-2(Z),6(E),10-triene 1-diphosphate (cosubstrate: dansyl-Gly-Cys-Val-Ile-Met); 0.01 s-1 for farnesyl diphosphate (cosubstrate: dansyl-Gly-Cys-Val-Ile-Met); 0.01 s-1 for dansyl-Gly-Cys-Val-Ile-Met (cosubstrate: farnesyl diphosphate); 0.015 s-1 for dansyl-Gly-Cys-Lys-Val-Leu (cosubstrate: 3-(3-methyl-2-butenyl)-7,11-dimethyldodeca-2(Z),6(E),10-triene 1-diphosphate); 0.015 s-1 for 3-(3-methyl-2-butenyl)-7,11-dimethyldodeca-2(Z),6(E),10-triene 1-diphosphate (cosubstrate: dansyl-Gly-Cys-Lys-Val-Leu); 0.022 s-1 for farnesyl diphosphate (cosubstrate: dansyl-Gly-Cys-Lys-Thr-Gln); 0.022 s-1 for dansyl-Gly-Cys-Lys-Thr-Gln (cosubstrate: farnesyl diphosphate); 0.033 s-1 for dansyl-Gly-Cys-Lys-Thr-Gln (cosubstrate: 3-(3-methyl-2-butenyl)-7,11-dimethyldodeca-2(Z),6(E),10-triene 1-diphosphate); 0.033 s-1 for 3-(3-methyl-2-butenyl)-7,11-dimethyldodeca-2(Z),6(E),10-triene 1-diphosphate (cosubstrate: dansyl-Gly-Cys-Lys-Thr-Gln); 0.045 s-1 for farnesyl diphosphate (cosubstrate: dansyl-Gly-Cys-Lys-Val-Leu); 0.045 s-1 for dansyl-Gly-Cys-Lys-Val-Leu (cosubstrate: farnesyl diphosphate); 0.058 s-1 for dansyl-Gly-Cys-Val-Leu-Ser (cosubstrate: 3-(3-methyl-2-butenyl)-7,11-dimethyldodeca-2(Z),6(E),10-triene 1-diphosphate); 0.058 s-1 for 3-(3-methyl-2-butenyl)-7,11-dimethyldodeca-2(Z),6(E),10-triene 1-diphosphate (cosubstrate: dansyl-Gly-Cys-Val-Leu-Ser); 0.13 s-1 for farnesyl diphosphate (cosubstrate: dansyl-Gly-Cys-Val-Leu-Ser); 0.13 s-1 for dansyl-Gly-Cys-Val-Leu-Ser (cosubstrate: farnesyl diphosphate)

Curtin, M.L.; Florjancic, A.S.; Cohen, J.; Gu, W.Z.; Frost, D.J.; Muchmore, S.W.; Sham, H.L. Novel and selective imidazole-containing biphenyl inhibitors of protein farnesyltransferase (2003), Bioorg. Med. Chem. Lett., 13, 1367-1371.
Organisms: Rattus norvegicus
Inhibitors (-): 4-(3-{[(4-cyano-3-naphthalen-1-yl-phenyl)-(3-methyl-3H-imidazol-4-ylmethyl)-amino]-methyl}-phenyl)-pyridine-2-carbonitrile (IC50: 0.37 nM, selective inhibitor); 4-[(3'-Chloro-biphenyl-3-ylmethyl)-(3-methyl-3H-imidazol-4-ylmethyl)-amino]-2-naphthalen-1-yl-benzonitrile (IC50: 0.45 nM, selective inhibitor); 4-[(3-cyano-benzyl)-(3-methyl-3H-imidazol-4-ylmethyl)-amino]-2-naphthalen-1-yl-benzonitrile (IC50: 0.39 nM, selective inhibitor); 4-[(3-Methyl-3H-imidazol-4-ylmethyl)-amino]-2-naphthalen-1-yl-benzonitrile (IC50: 31 nM); 4-[(4-cyano-benzyl)-(3-methyl-3H-imidazol-4-ylmethyl)-amino]-2-naphthalen-1-yl-benzonitrile (IC50: 1.5 nM, selective inhibitor); 4-[Biphenyl-3-ylmethyl-(3-methyl-3H-imidazol-4-ylmethyl)-amino]-2-naphthalen-1-yl-benzonitrile (IC50: 1.5 nM); 4-[Hexyl-(3-methyl-3H-imidazol-4-ylmethyl)-amino]-2-naphthalen-1-yl-benzonitrile (IC50: 1.9 nM); 4-[Methyl-(3-methyl-3H-imidazol-4-ylmethyl)-amino]-2-naphthalen-1-yl-benzonitrile (IC50: 38 nM); 5-[(3-cyano-benzyl)-(3-methyl-3H-imidazol-4-ylmethyl)-amino]-2'-methyl-biphenyl-2-carbonitrile (IC50: 0.97 nM, selective inhibitor); 5-[(4-cyano-benzyl)-(3-methyl-3H-imidazol-4-ylmethyl)-amino]-2'-methyl-biphenyl-2-carbonitrile (IC50: 10 nM, selective inhibitor); Biphenyl-3-carboxylic acid (4-cyano-3-naphthalen-1-yl-phenyl)-(3-methyl-3H-imidazol-4-ylmethyl)-amide (IC50: 14 nM); Biphenyl-3-sulfonic acid (4-cyano-3-naphthalen-1-yl-phenyl)-(3-methyl-3H-imidazol-4-ylmethyl)-amide (IC50: 18 nM); R115777 (IC50: 0.57 nM, selective inhibitor); SCH66336 (IC50: 7.8 nM, selective inhibitor)
IC50: 0.00000037 mM for 4-(3-{[(4-cyano-3-naphthalen-1-yl-phenyl)-(3-methyl-3H-imidazol-4-ylmethyl)-amino]-methyl}-phenyl)-pyridine-2-carbonitrile (IC50: 0.37 nM, selective inhibitor); 0.00000045 mM for 4-[(3'-Chloro-biphenyl-3-ylmethyl)-(3-methyl-3H-imidazol-4-ylmethyl)-amino]-2-naphthalen-1-yl-benzonitrile (IC50: 0.45 nM, selective inhibitor); 0.00000057 mM for R115777 (IC50: 0.57 nM, selective inhibitor); 0.00000097 mM for 5-[(3-cyano-benzyl)-(3-methyl-3H-imidazol-4-ylmethyl)-amino]-2'-methyl-biphenyl-2-carbonitrile (IC50: 0.97 nM, selective inhibitor); 0.0000015 mM for 4-[Biphenyl-3-ylmethyl-(3-methyl-3H-imidazol-4-ylmethyl)-amino]-2-naphthalen-1-yl-benzonitrile (IC50: 1.5 nM); 0.0000015 mM for 4-[(4-cyano-benzyl)-(3-methyl-3H-imidazol-4-ylmethyl)-amino]-2-naphthalen-1-yl-benzonitrile (IC50: 1.5 nM, selective inhibitor); 0.0000019 mM for 4-[Hexyl-(3-methyl-3H-imidazol-4-ylmethyl)-amino]-2-naphthalen-1-yl-benzonitrile (IC50: 1.9 nM); 0.0000078 mM for SCH66336 (IC50: 7.8 nM, selective inhibitor); 0.00001 mM for 5-[(4-cyano-benzyl)-(3-methyl-3H-imidazol-4-ylmethyl)-amino]-2'-methyl-biphenyl-2-carbonitrile (IC50: 10 nM, selective inhibitor); 0.000014 mM for Biphenyl-3-carboxylic acid (4-cyano-3-naphthalen-1-yl-phenyl)-(3-methyl-3H-imidazol-4-ylmethyl)-amide (IC50: 14 nM); 0.000018 mM for Biphenyl-3-sulfonic acid (4-cyano-3-naphthalen-1-yl-phenyl)-(3-methyl-3H-imidazol-4-ylmethyl)-amide (IC50: 18 nM); 0.000031 mM for 4-[(3-Methyl-3H-imidazol-4-ylmethyl)-amino]-2-naphthalen-1-yl-benzonitrile (IC50: 31 nM); 0.000038 mM for 4-[Methyl-(3-methyl-3H-imidazol-4-ylmethyl)-amino]-2-naphthalen-1-yl-benzonitrile (IC50: 38 nM); 0.000039 mM for 4-[(3-cyano-benzyl)-(3-methyl-3H-imidazol-4-ylmethyl)-amino]-2-naphthalen-1-yl-benzonitrile (IC50: 0.39 nM, selective inhibitor)